# Strictosidine synthase (Protein STRICTOSIDINE SYNTHASE-LIKE 12, SSL12, UniProt P94111)

Organism: Arabidopsis thaliana
EC: 4.3.3.2

## Function
Catalyzes the stereospecific condensation of tryptamine with secologanin to form strictosidine, the key intermediate of indole alkaloid biosynthesis.

## Reactions catalysed
(-)-Secologanin + Tryptamine => 3-α(S)-Strictosidine + Water